Organism: Pseudomonas entomophila (strain DSM 28517 / CCUG 61470 / CECT 7985 / L48)

Member: GTP 3',8-cyclase, gene moaA (PSEEN4043), UniProt Q1I6J5, EC 4.1.99.22
  GTP + AH2 + S-adenosyl-L-methionine = (8S)-3',8-cyclo-7,8-dihydroguanosine 5'-triphosphate + 5'-deoxyadenosine + L-methionine + A + H(+) [RHEA:49576]
  Cofactors: [4Fe-4S] cluster
  Evidence for the pathway: by sequence model
Member: Cyclic pyranopterin monophosphate synthase, gene moaC (PSEEN4530), UniProt Q1I574, EC 4.6.1.17
  (8S)-3',8-cyclo-7,8-dihydroguanosine 5'-triphosphate = cyclic pyranopterin phosphate + diphosphate [RHEA:49580]
  Function: Catalyzes the conversion of (8S)-3',8-cyclo-7,8-dihydroguanosine 5'-triphosphate to cyclic pyranopterin monophosphate (cPMP).
  Evidence for the pathway: by sequence model

Pathway: molybdopterin biosynthesis (cofactor biosynthesis) in Pseudomonas entomophila (strain DSM 28517 / CCUG 61470 / CECT 7985 / L48).
